probable major facilitator superfamily (MFS) transporter probable MFS transporter (PA1286)

Organism: Pseudomonas aeruginosa PAO1
Location: Cytoplasmic Membrane
General function: transmembrane transport